MNXR201477: reaction in the MetaNetX namespace

Reaction: N(6)-tetradecanoyl-L-lysyl-[protein] (MNXM1091076) + NAD(+) (MNXM8) + H2O (WATER) = L-lysyl-[protein] (MNXM1091310) + 2''-O-tetradecanoyl-ADP-D-ribose (MNXM1376777) + nicotinamide (MNXM216)
Not balanced or not checked.
Compounds:
- N(6)-tetradecanoyl-L-lysyl-[protein] (MNXM1091076; rheaG:15437)
- NAD(+) (MNXM8; chebi:57540), C21H26N7O14P2, charge -1, SMILES NC(=O)C1=CC=C[N+]([C@@H]2O[C@H](COP(=O)([O-])OP(=O)([O-])OC[C@H]3O[C@@H](N4C=NC5=C4N=CN=C5N)[C@H](O)[C@@H]3O)[C@@H](O)[C@H]2O)=C1
- H2O (WATER; mnx:WATER), H2O, charge 0, SMILES [H]O[H]
- L-lysyl-[protein] (MNXM1091310; rheaG:9752)
- 2''-O-tetradecanoyl-ADP-D-ribose (MNXM1376777; chebi:189674), C29H47N5O15P2, charge -2, SMILES CCCCCCCCCCCCCC(=O)O[C@H]1C(O)O[C@H](COP(=O)([O-])OP(=O)([O-])OC[C@H]2O[C@@H](N3C=NC4=C(N)N=CN=C43)[C@H](O)[C@@H]2O)[C@H]1O
- nicotinamide (MNXM216; chebi:17154), C6H6N2O, charge 0, SMILES NC(=O)C1=CC=CN=C1

The same reaction in each source database:
- Rhea 70567: N(6)-tetradecanoyl-L-lysyl-[protein] + NAD(+) + H2O = 2''-O-tetradecanoyl-ADP-D-ribose + nicotinamide + L-lysyl-[protein]
